pichtosin
organism not stated, Comparative Toxicogenomics Database, MeSH C011331

Pichtosin results in decreased activity of protein:
- MAOA (PMID 29844252)
